MNXR171979: reaction in the MetaNetX namespace

Reaction: 1-O-octadecyl-2-acetyl-sn-glycerol (MNXM1094917) + H(+) (MNXM1) + phosphocholine (MNXM229) = 1-O-octadecyl-2-acetyl-sn-glycero-3-phosphocholine (MNXM35360) + H2O (WATER)
Mass and charge balanced.

The same reaction in each source database:
- Rhea 63384: 1-O-octadecyl-2-acetyl-sn-glycero-3-phosphocholine + H2O = 1-O-octadecyl-2-acetyl-sn-glycerol + phosphocholine + H(+)
